A KEGG ortholog group

Pathways:
FoxO signaling pathway (map04068)
Cell cycle (map04110)
Oocyte meiosis (map04114)
Progesterone-mediated oocyte maturation (map04914)

Functional classification:
KEGG Orthology (KO) > Brite Hierarchies > Protein families: metabolism > Protein kinases
KEGG Orthology (KO) > Brite Hierarchies > Protein families: genetic information processing > Chromosome and associated proteins
Enzymes > 2. Transferases > 2.7  Transferring phosphorus-containing groups > 2.7.11  Protein-serine/threonine kinases > 2.7.11.21  polo kinase
Protein kinases > Serine/threonine kinases: Other > PLK family [OT]
Chromosome and associated proteins > Eukaryotic type > Centromeric chromatin formation proteins > SAC (spindle assembly checkpoint) factors > Protein kinases
Chromosome and associated proteins > Eukaryotic type > Centrosome formation proteins > Kinases and associated factors
Chromosome and associated proteins > Eukaryotic type > Sister chromatid separation proteins > Polo kinases

The ortholog described above: polo-like kinase 1
KEGG ortholog K06631
Symbol: PLK1
EC: 2.7.11.21

Genes in model organisms:
Homo sapiens (human): PLK1
Mus musculus (house mouse): Plk1
Drosophila melanogaster (fruit fly): polo
Caenorhabditis elegans (nematode): plk-1, plk-3, plk-2
Rattus norvegicus (rat): Plk1
Danio rerio (zebrafish): plk1

References:
McMillin DW et al. Microenvironmental influence on pre-clinical activity of polo-like kinase inhibition in multiple myeloma: implications for clinical translation. PLoS One 6:e20226 (2011) doi:10.1371/journal.pone.0020226
Lee K and Rhee K. PLK1 phosphorylation of pericentrin initiates centrosome maturation at the onset of mitosis. J Cell Biol 195:1093-101 (2011) doi:10.1083/jcb.201106093
Chase D et al. The polo-like kinase PLK-1 is required for nuclear envelope breakdown and the completion of meiosis in Caenorhabditis elegans.
